Organism: Chromohalobacter israelensis (strain ATCC BAA-138 / DSM 3043 / CIP 106854 / NCIMB 13768 / 1H11) (Chromohalobacter salexigens)

Member: S-adenosylmethionine:tRNA ribosyltransferase-isomerase, gene queA (Csal_2832), UniProt Q1QTN0, EC 2.4.99.17
  7-aminomethyl-7-carbaguanosine(34) in tRNA + S-adenosyl-L-methionine = epoxyqueuosine(34) in tRNA + adenine + L-methionine + 2 H(+) [RHEA:32155]
  Location: Cytoplasm
  Function: Transfers and isomerizes the ribose moiety from AdoMet to the 7-aminomethyl group of 7-deazaguanine (preQ1-tRNA) to give epoxyqueuosine (oQ-tRNA).
  Evidence for the pathway: by sequence model
Member: NADPH-dependent 7-cyano-7-deazaguanine reductase, gene queF (Csal_1353), UniProt Q1QXV0, EC 1.7.1.13
  7-aminomethyl-7-carbaguanine + 2 NADP(+) = 7-cyano-7-carbaguanine + 2 NADPH + 3 H(+) [RHEA:13409]
  Location: Cytoplasm
  Evidence for the pathway: by sequence model
Member: Queuine tRNA-ribosyltransferase, gene tgt (Csal_2833), UniProt Q1QTM9, EC 2.4.2.29
  7-aminomethyl-7-carbaguanine + guanosine(34) in tRNA = 7-aminomethyl-7-carbaguanosine(34) in tRNA + guanine [RHEA:24104]
  Cofactors: Zn(2+)
  Evidence for the pathway: by sequence model

Pathway: tRNA-queuosine biosynthesis (trna modification) in Chromohalobacter israelensis (strain ATCC BAA-138 / DSM 3043 / CIP 106854 / NCIMB 13768 / 1H11) (Chromohalobacter salexigens).
